# N1a-N5x:*-C8x:C8y-C8y; N1b-N4y:*-C8x:C1y+C8y-C1y+C8y; O1c-O2c:*-P1b:P1b-P1b
KEGG reaction class RC00293 (atom-type changes at the reaction centre, the different atoms and the matched atoms)

Substrate-product pairs:
  GTP / 2,5-Diamino-6-(5-phospho-D-ribosylamino)pyrimidin-4(3H)-one

Reactions:
  GTP + 4 H2O <=> Formate + 2,5-Diamino-6-(5-phospho-D-ribosylamino)pyrimidin-4(3H)-one + 2 Orthophosphate (R00425)

Pathways:
  Riboflavin metabolism (rn00740)
  Folate biosynthesis (rn00790)
  Metabolic pathways (rn01100)
  Biosynthesis of secondary metabolites (rn01110)
  Biosynthesis of cofactors (rn01240)

Orthologs:
  GTP cyclohydrolase II [EC:3.5.4.25] (K01497)
  3,4-dihydroxy 2-butanone 4-phosphate synthase / GTP cyclohydrolase II [EC:4.1.99.12 3.5.4.25] (K14652)
